Target: RTP Type B
Class: catalytic receptor
Family: Receptor tyrosine phosphatase (RTP) family
Genes: human PTPRB; mouse Ptprb; rat Ptprb

Ligands:
compound 13e [PMID: 16759857] (inhibitor, inhibition; pIC50 7.2; human; PMID 16759857)
razuprotafib (inhibitor, inhibition; pIC50 6.2; human)